# Aralia root (Non-JPS)
KEGG drug D10240
Also called: Wakyoukatsu; Araliae cordatae radix

Properties
- Source: Aralia cordata

Efficacy
- Analgesic

Classification
- Therapeutic category of drugs in Japan > 5  Crude drugs and Chinese medicine formulations > 51  Crude drugs > 510  Crude drugs > 5100  Crude drugs
- Crude drugs > Dicot plants: asterids > Araliaceae (ginseng family)
- Drugs listed in the Japanese Pharmacopoeia > Crude drugs (non-JPS)

Comment
- Araliaceae (ginseng family) Aralia cordata root
- Therapeutic category: 5100
- Product: D10240<JP>

Cross-references
- PubChem: 163312271
